2,4,5-Trihydroxytoluene (cpd19583) in ModelSEED biochemistry

formula C7H8O3, charge 0, mass 140.0; SMILES Cc1cc(O)c(O)cc1O; InChIKey QKGQHTCUNGPCIA-UHFFFAOYSA-N

Synonyms: 2,4,5-THT

KEGG C18317; MetaCyc CPD-9136

Formed in:
- NADH + 2 H+ + 2-Hydroxy-5-methylquinone <=> NAD + 2,4,5-Trihydroxytoluene (rxn16098, EC 1.1.1.-)
Consumed in:
- O2 + 2,4,5-Trihydroxytoluene => H+ + cis,cis-2,4-Dihydroxy-5-methyl-6-oxo-2,4-hexadienoate (rxn16099, EC 1.13.11.-)